Organism: Homo sapiens

Complexes listed under this subunit:
1. GTF3C1, GTF3C6, GTF3C5, [this subunit] [PDB; PDB:8clk]
2. transcription factor TFIIIC complex: GTF3C5, [this subunit] [Compleat; PMID 6370678]
3. 5S-DNA-TFIIIA-TFIIIC2 subcomplex: GTF3C1, GTF3C2, GTF3A, GTF3C4, GTF3C5, [this subunit] [CORUM, Compleat; PMID 12711686]
4. TFIIIC containing-TOP1-SUB1 complex: TOP1, SUB1, GTF3C1, GTF3C2, GTF3C4, GTF3C5, [this subunit] [CORUM, Compleat; PMID 9660958]
5. transcription factor IIIC multisubunit complex: GTF3C1, GTF3C2, GTF3C4, GTF3C5, [this subunit] [CORUM, Compleat, hu.MAP, hu.MAP2; PMID 10373544, 9660958]
6. TFIIIC: GTF3C1, GTF3C2, GTF3C6, GTF3C4, GTF3C5, [this subunit] [Compleat, ComplexPortal, SIGNOR; PMID 37418517, 14755292, 30053100, 17409385; PDB:8CLL, PDB:8CLK, PDB:8CLJ, PDB:8CLI]
7. HT_DM_Cluster12: HSPB6, YPEL1, CRYAA, CRYAB, HSPB1, NT5C2, YPEL3, HSPB3, SQSTM1, HSPB2, ZER1, NT5DC4, MIMS1, YPEL4, YPEL2, QTRT1, NDEL1, GLIPR2, QTRT2, DNAJC11, NLE1, NDE1, HSPB8, [this subunit] [Compleat; PMID 22036573]

Subunit: GTF3C3